A compound

Properties:
* Formula: C3H3NO4
* Exact mass: 117.0062
* Mol weight: 117.06

Reactions:
* beta-Nitropropanoate + NADP+ <=> this compound + NADPH + H+ (R03900, EC 1.3.1.16)

This compound is 3-Nitroacrylate.
KEGG compound C02231

Cross-references:
* PubChem: 5295
* NIKKAJI: J2.735.653B
